Galactose metabolism pathway
Transcriptome analysis of mammary epithelial cell gene expression reveals novel roles of the extracellular matrix. Stephen S. Wanyonyi, et al. Biochem Biophys Rep. 2017 Dec;12:120-128. PMC5613237, F4

A: Galactose metabolism pathway. Genes that were up-regulated after culturing WallMEC on LATE ECM relative to MID ECM are marked in blue and underlined. An enrichment score of greater than 1.3 (calculated as the geometric mean of all the enrichment p-values (EASE scores), was used to determine differentially expressed genes in the pathway. The p-value (EASE score) was determined using a modified Fisher's exact test with a default cut-off of 0.1. 4B:Lysosome pathway: Genes that were down-regulated following treatment of WallMEC with LATE_H relative to MID_H are marked in blue and underlined. Criteria for determining differentially expressed genes in the pathway are explained in the legend for A. 4C:p53 signaling pathway: Genes that were up-regulated following treatment of WallMEC with LATE_H relative to MID_H are marked in blue ovals. Criteria for determining differentially expressed genes in the pathway are explained in the legend for A. 4D:Wnt signaling pathway. Genes that were up-regulated following treatment of WallMEC with LATE_H relative to MID_H are marked in blue. Criteria for determining differentially expressed genes in the pathway are explained in the legend for A.

Candidate Homo sapiens genes, from OCR of the figure and alias matching: IGFBP3, CDK2, ASAH1, APC, GSK3B, CTNNB1, SMAD3
